A biochemical reaction

Equation:
3-Aminopropanal + NAD+ + H2O <=> beta-Alanine + NADH + H+

Compounds:
  H2O (C00001, H2O)
  NAD+ (C00003, C21H28N7O14P2)
  NADH (C00004, C21H29N7O14P2)
  H+ (C00080, H)
  beta-Alanine (C00099, C3H7NO2)
  3-Aminopropanal (C05665, C3H7NO)

Substrate-product pairs:
  NAD+ / NADH (RC00001)
  beta-Alanine / 3-Aminopropanal (RC00080)

Pathways:
  beta-Alanine metabolism (map00410)
  Pantothenate and CoA biosynthesis (map00770)
  Metabolic pathways (map01100)
  Biosynthesis of cofactors (map01240)

Modules:
  Pantothenate biosynthesis, 2-oxoisovalerate/spermine => pantothenate (M00913)

This reaction is 3-aminopropanal:NAD+ oxidoreductase.
KEGG reaction R00904

Enzymes:
  aminobutyraldehyde dehydrogenase (EC 1.2.1.19)
  aldehyde dehydrogenase (NAD+) (EC 1.2.1.3)
  aldehyde dehydrogenase [NAD(P)+] (EC 1.2.1.5)

Orthologs:
  aldehyde dehydrogenase (NAD+) (ALDH, K00128): human ALDH2, ALDH1B1, ALDH3A2; budding yeast ALD5, HFD1, ALD3, ALD2, ALD4, ALD6; Arabidopsis ALDH2B7, ALDH3H1, ALDH2B4, ALDH22A1, ALDH3I1, ALDH3F1
  aldehyde dehydrogenase (NAD(P)+) (ALDH3, K00129): human ALDH3A1, ALDH1A3, ALDH3B1, ALDH3B2
  aldehyde dehydrogenase family 9 member A1 (ALDH9A1, K00149): human ALDH9A1
  aldehyde dehydrogenase family 7 member A1 (ALDH7A1, K14085): human ALDH7A1; Arabidopsis ALDH7B4

Cross-references:
  RHEA: 30698
